Therapeutic targets to reactivate the Hippo pathway
Targeting the Hippo Pathway in Prostate Cancer: What’s New?. Kelly Coffey. Cancers (Basel). 2021 Feb;13(4):611. PMC7913870, F3

Potential therapeutic targets to reactivate the Hippo pathway. Modulation of upstream kinases STK3/4 and LATS1/2 occurs via post-translational modifications and transcriptional regulation. In cancer, a number of these molecules responsible for this regulation are altered. Molecules can be mutated (orange), overexpressed (red) or lost (grey) to result in high turnover or transcriptional silencing. This turns off the Hippo signalling cascade, allowing effector proteins, YAP/TAZ, to enter the nucleus and activate gene transcription, resulting in higher cell proliferation, cell cycle modulation, expression of other oncogenes such as c-Myc and AR and prevention of apoptosis, to name but a few processes.

Automatic matches of the figure's words to Homo sapiens gene names (unchecked): EZH2, ALK, STK4, STK3, LATS1, LATS2, IKBKE, ELL, FRY
